Zfp335 (MGI:MGI:2682313)
Organism: Mus musculus
Type: Gene Ontology causal activity model

Annotated activities:
- Zfp335 has RNA polymerase II cis-regulatory region sequence-specific DNA binding [PMID 23178126]
- Zfp335 has histone methyltransferase binding [PMID 23178126]
- Zfp335 acts causally upstream of or within neuron projection morphogenesis [PMID 23178126]
- Zfp335 acts causally upstream of or within in utero embryonic development [PMID 23178126]
- Zfp335 acts causally upstream of or within regulation of neurogenesis [PMID 23178126]
- Zfp335 acts causally upstream of or within brain morphogenesis [PMID 23178126]
- Zfp335 acts causally upstream of or within cerebral cortex neuron differentiation [PMID 23178126]
- Zfp335 acts causally upstream of or within regulation of gene expression [PMID 23178126]
- Zfp335 has protein binding; input Rbbp5 [PMID 23178126]
- Zfp335 has protein binding; input Wdr5 [PMID 23178126]
Other statements:
- Zfp335 (located in nucleus) [PMID 23178126]